A KEGG reference pathway (all organisms) (part 2 of 2)

[Further reactions]
  Urea => HCO3- + Ammonia. Reaction R13420: Urea + 2 H2O <=> HCO3- + 2 Ammonia [EC 3.5.1.5]. Catalysed by urease (URE, K01427); urease subunit alpha (ureC, K01428); urease subunit beta (ureB, K01429); urease subunit gamma (ureA, K01430); urease subunit gamma/beta (ureAB, K14048). Genes: Arabidopsis URE.
  (S)-Ureidoglycolate => Oxalureate. Reaction R02935: (S)-Ureidoglycolate + NAD+ <=> Oxalureate + NADH + H+ [EC 1.1.1.154, 1.1.1.350]. Catalysed by ureidoglycolate dehydrogenase (NAD+) (allD, K00073). Genes: E. coli allD.
  Oxalureate => Oxamate + Carbamoyl phosphate. Reaction R02937: Carbamoyl phosphate + Oxamate <=> Orthophosphate + Oxalureate [EC 2.1.3.5]. Catalysed by oxamate carbamoyltransferase (hpxY, K22601); oxamate carbamoyltransferase subunit AllF (allF, fdrA, K02381); oxamate carbamoyltransferase subunit AllG (allG, K28794); oxamate carbamoyltransferase subunit AllH (allH, K28795). Genes: E. coli fdrA, ylbE, ylbF.
  Carbamoyl phosphate => HCO3- + Ammonia. Reaction R00150: ATP + Ammonia + HCO3- <=> ADP + Carbamoyl phosphate + H2O [EC 2.7.2.2]. Catalysed by carbamate kinase (arcC, K00926). Genes: E. coli yahI, ybcF, yqeA.
  Oxamate => Oxalate + Ammonia. Reaction R11617: Oxamate + H2O <=> Oxalate + Ammonia [EC 3.5.1.126]. Catalysed by oxamate amidohydrolase (hpxW, K22602).
  (S)-Ureidoglycolate => Oxalureate. Reaction R02936: (S)-Ureidoglycolate + NADP+ <=> Oxalureate + NADPH + H+ [EC 1.1.1.154]. Catalysed by ureidoglycolate dehydrogenase (NAD+) (allD, K00073). Genes: E. coli allD.
  (S)-Ureidoglycine => Glycine + Oxalureate. Reaction R10908: (S)-Ureidoglycine + Glyoxylate <=> Glycine + Oxalureate [EC 2.6.1.112]. Catalysed by (S)-ureidoglycine---glyoxylate transaminase (pucG, K00839).
  Allantoate => Carbamoyl phosphate + (S)-Ureidoglycine. Reaction R12703: Allantoate + Orthophosphate <=> (S)-Ureidoglycine + Carbamoyl phosphate [EC 2.1.3.16]. Catalysed by ureidoglycine carbamoyltransferase (K24871).
  ADP => AMP. Reaction R00122: ADP + H2O <=> AMP + Orthophosphate [EC 3.6.1.5]. Catalysed by apyrase (ENTPD1_3_8, CD39, K01510); apyrase (APY, K14641); Golgi apyrase (YND1, K14642). Genes: human ENTPD8, ENTPD1, ENTPD3; budding yeast YND1; Arabidopsis AT1G14230, AT1G14240, AT1G14250, AT2G02970, APY1, APY2.
  ADP => P1,P4-Bis(5'-adenosyl)tetraphosphate. Reaction R00126: ADP + ATP <=> Orthophosphate + P1,P4-Bis(5'-adenosyl)tetraphosphate [EC 2.7.7.53]. Catalysed by sulfate adenylyltransferase (ADP) / ATP adenylyltransferase (APA1_2, K00988); ATP adenylyltransferase (K19710). Genes: budding yeast APA1, APA2.
  P1,P4-Bis(5'-adenosyl)tetraphosphate => ADP. Reaction R00125: P1,P4-Bis(5'-adenosyl)tetraphosphate + H2O <=> 2 ADP [EC 3.6.1.41]. Catalysed by bis(5'-nucleosyl)-tetraphosphatase (symmetrical) (apaH, K01525); bis(5'-nucleosyl)-tetraphosphatase (symmetrical) (yqeK, K28933). Genes: E. coli apaH.
  ADP => dADP. Reaction R02017: dADP + Thioredoxin disulfide + H2O <=> Thioredoxin + ADP [EC 1.17.4.1]. Catalysed by ribonucleoside-diphosphate reductase alpha chain (nrdA, nrdE, K00525); ribonucleoside-diphosphate reductase beta chain (nrdB, nrdF, K00526); ribonucleoside-diphosphate reductase subunit M1 (RRM1, K10807); ribonucleoside-diphosphate reductase subunit M2 (RRM2, K10808). Genes: human RRM1, RRM2B, RRM2; budding yeast RNR1, RNR3, RNR4, RNR2; Arabidopsis RNR1, RNR2A, TSO2; E. coli nrdA, nrdE, nrdB, nrdF.
  P1,P4-Bis(5'-adenosyl)tetraphosphate => ATP. Reaction R00184: P1,P4-Bis(5'-adenosyl)tetraphosphate + H2O <=> ATP + AMP [EC 3.6.1.17, 3.6.1.61]. Catalysed by bis(5'-nucleosidyl)-tetraphosphatase (NUDT2, K01518); diadenosine hexaphosphate hydrolase (ATP-forming) (ndx1, K18445); bis(5'-nucleosidyl)-tetraphosphatase (NUDT25, NUDX25, K26955). Genes: human NUDT2; Arabidopsis NUDX25.
  ATP => ADP. Reaction R00086: ATP + H2O <=> ADP + Orthophosphate [EC 3.6.1.15, 3.6.1.5, 3.6.1.8, 7.1.2.2, 3.6.1.-]. Catalysed by adenosinetriphosphatase (ENTPD2, K01509); apyrase (ENTPD1_3_8, CD39, K01510); nucleoside-triphosphatase (NTPCR, K06928); apyrase (APY, K14641); Golgi apyrase (YND1, K14642). Genes: human ENTPD2, ENTPD8, ENTPD1, ENTPD3, NTPCR; budding yeast YND1; Arabidopsis AT1G14230, AT1G14240, AT1G14250, AT2G02970, AT5G66005, APY1, APY2.
  ATP => AMP. Reaction R00087: ATP + H2O <=> AMP + Diphosphate [EC 3.6.1.8, 3.6.1.9, 4.2.1.186]. Catalysed by ectonucleotide pyrophosphatase/phosphodiesterase family member 1/3 (ENPP1_3, CD203, K01513); nucleoside triphosphate diphosphatase (mazG, K04765). Genes: human ENPP1, ENPP3; Arabidopsis AT4G29680; E. coli mazG.
  ATP => 3',5'-Cyclic AMP. Reaction R00089: ATP <=> 3',5'-Cyclic AMP + Diphosphate [EC 4.6.1.1]. Catalysed by adenylate cyclase (K01768); adenylate cyclase, class 1 (cyaA, K05851); adenylate cyclase, class 2 (cyaB, K05873); adenylate cyclase 1 (ADCY1, K08041); adenylate cyclase 2 (ADCY2, K08042); adenylate cyclase 3 (ADCY3, K08043); adenylate cyclase 4 (ADCY4, K08044); adenylate cyclase 5 (ADCY5, K08045); adenylate cyclase 6 (ADCY6, K08046); adenylate cyclase 7 (ADCY7, K08047); adenylate cyclase 8 (ADCY8, K08048); adenylate cyclase 9 (ADCY9, K08049); anthrax edema toxin adenylate cyclase (cyaA, K11029); adenylate cyclase 10 (ADCY10, K11265); bifunctional hemolysin/adenylate cyclase (cyaA, K22944). Genes: human ADCY1, ADCY2, ADCY3, ADCY4, ADCY5, ADCY6, ADCY7, ADCY8, ADCY9, ADCY10; budding yeast CYR1; E. coli cyaA.
  3',5'-Cyclic AMP => AMP. Reaction R00191: 3',5'-Cyclic AMP + H2O <=> AMP [EC 3.1.4.17, 3.1.4.53]. Catalysed by 3',5'-cyclic-nucleotide phosphodiesterase (cpdP, K01120); 3',5'-cyclic-AMP phosphodiesterase (cpdA, K03651); cAMP-specific phosphodiesterase 4 (PDE4, K13293); cAMP-specific phosphodiesterase (PDEB2, PDE2B, K13294); cGMP-inhibited 3',5'-cyclic phosphodiesterase B (PDE3B, K13296); dual 3',5'-cyclic-AMP and -GMP phosphodiesterase 11 (PDE11, K13298); calcium/calmodulin-dependent 3',5'-cyclic nucleotide phosphodiesterase (PDE1, K13755); cGMP-dependent 3',5'-cyclic phosphodiesterase (PDE2A, K18283); high affinity cAMP-specific 3',5'-cyclic phosphodiesterase 7 (PDE7, K18436); high affinity cAMP-specific and IBMX-insensitive 3',5'-cyclic phosphodiesterase 8 (PDE8, K18437); cAMP and cAMP-inhibited cGMP 3',5'-cyclic phosphodiesterase 10 (PDE10, K18438); cGMP-inhibited 3',5'-cyclic phosphodiesterase A (PDE3A, K19021); 3',5'-cyclic-nucleotide phosphodiesterase (K07097). Genes: human PDE10A, PDE7B, PDE2A, PDE4A, PDE4B, PDE4C, PDE4D, PDE7A, PDE8A, PDE8B, PDE3A, PDE3B, PDE11A, PDE1A, PDE1C, PDE1B; budding yeast PDE1, PDE2; E. coli cpdA.
  ATP => dATP. Reaction R02014: dATP + Thioredoxin disulfide + H2O <=> ATP + Thioredoxin [EC 1.17.4.2]. Catalysed by ribonucleotide reductase, class II (nrdJ, K00524); ribonucleoside-triphosphate reductase (thioredoxin) (rtpR, K00527).
  ATP => dATP. Reaction R11634: ATP + Formate <=> dATP + CO2 + H2O [EC 1.1.98.6]. Catalysed by ribonucleoside-triphosphate reductase (formate) (nrdD, K21636). Genes: E. coli nrdD.
  GMP => IMP. Reaction R01134: IMP + Ammonia + NADP+ <=> GMP + NADPH + H+ [EC 1.7.1.7]. Catalysed by GMP reductase (guaC, GMPR, K00364); GMP reductase (guaB1, K26110). Genes: human GMPR, GMPR2; E. coli guaC.
  GMP <=> Guanosine. Reaction R01228: ATP + Guanosine <=> ADP + GMP [EC 2.7.1.73]. Catalysed by inosine kinase (gsk, K00892); nucleoside kinase (K22026). Genes: E. coli gsk.
  Guanosine => Guanine. Reaction R01677: Guanosine + H2O <=> Guanine + D-Ribose [EC 3.2.2.1, 3.2.2.8]. Catalysed by purine nucleosidase (K01239).
  Guanine => GMP. Reaction R01229: GMP + Diphosphate <=> Guanine + 5-Phospho-alpha-D-ribose 1-diphosphate [EC 2.4.2.22, 2.4.2.8]. Catalysed by hypoxanthine phosphoribosyltransferase (hprT, hpt, K00760); xanthine phosphoribosyltransferase (gpt, K00769); xanthine phosphoribosyltransferase (xpt, K03816); bifunctional protein TilS/HprT (tilS-hprT, K15780); hypoxanthine phosphoribosyltransferase (HPT1, K19836). Genes: human HPRT1; budding yeast HPT1; Arabidopsis HGPT; E. coli hpt, gpt.
  Guanosine => Xanthosine. Reaction R02145: Guanosine + H2O <=> Xanthosine + Ammonia [EC 3.5.4.15]. Catalysed by guanosine deaminase (GSDA, K28932). Genes: Arabidopsis AT5G28050.
  GDP => GMP. Reaction R00328: GDP + H2O <=> GMP + Orthophosphate [EC 3.6.1.42, 3.6.1.5, 3.6.1.6]. Catalysed by apyrase (ENTPD1_3_8, CD39, K01510); ectonucleoside triphosphate diphosphohydrolase 5/6 (ENTPD5_6, K01511); soluble calcium-activated nucleotidase 1 (CANT1, K12304); ectonucleoside triphosphate diphosphohydrolase 4 (ENTPD4, LALP70, K12305); apyrase (APY, K14641); Golgi apyrase (YND1, K14642). Genes: human ENTPD8, ENTPD1, ENTPD3, ENTPD6, ENTPD5, CANT1, ENTPD4; budding yeast YND1; Arabidopsis AT1G14230, AT1G14240, AT1G14250, AT2G02970, APY1, APY2.
  GDP => dGDP. Reaction R02019: dGDP + Thioredoxin disulfide + H2O <=> GDP + Thioredoxin [EC 1.17.4.1]. Catalysed by ribonucleoside-diphosphate reductase alpha chain (nrdA, nrdE, K00525); ribonucleoside-diphosphate reductase beta chain (nrdB, nrdF, K00526); ribonucleoside-diphosphate reductase subunit M1 (RRM1, K10807); ribonucleoside-diphosphate reductase subunit M2 (RRM2, K10808). Genes: human RRM1, RRM2B, RRM2; budding yeast RNR1, RNR3, RNR4, RNR2; Arabidopsis RNR1, RNR2A, TSO2; E. coli nrdA, nrdE, nrdB, nrdF.
  dGDP <=> dGTP. Reaction R01857: ATP + dGDP <=> ADP + dGTP [EC 2.7.4.6]. Catalysed by nucleoside-diphosphate kinase (ndk, NME, K00940); adenylate/nucleoside-diphosphate kinase (AK9, K18533). Genes: human NME6, NME7, NME1, NME2, NME3, NME4, NME1-NME2, NME5, AK9; budding yeast YNK1; Arabidopsis NDPK1, NDPK3, AT4G23900, NDPK2; E. coli ndk.
  dGTP => dGMP. Reaction R01855: dGTP + H2O <=> dGMP + Diphosphate [EC 3.6.1.-]. Catalysed by Cyanophage dATP/dGTP diphosphohydrolase (mazZ, K25500); XTP/dITP diphosphohydrolase (rdgB, ITPA, K01519). Genes: human ITPA; budding yeast HAM1; Arabidopsis AT4G13720; E. coli rdgB.
  dGMP <=> Deoxyguanosine. Reaction R01968: dGMP + H2O <=> Deoxyguanosine + Orthophosphate [EC 3.1.3.5, 3.1.3.89]. Catalysed by 5'-nucleotidase (K01081); 5'-nucleotidase (nagD, K02566); 5'/3'-nucleotidase (surE, K03787); 5'-nucleotidase (yfdR, K06952); 5'-deoxynucleotidase (YGK1, HDDC2, K07023); 2',3'-cyclic-nucleotide 2'-phosphodiesterase / 3'-nucleotidase / 5'-nucleotidase (yfkN, K08693); 5'-deoxynucleotidase (yfbR, K08722); 5'-nucleotidase / UDP-sugar diphosphatase (ushA, K11751); 5'-nucleotidase (NT5E, CD73, K19970). Genes: human NT5C1B-RDH14, NT5C3B, NT5C2, NT5DC4, NT5C, NT5E, NT5C3A, NT5M, NT5C1A, NT5C1B, HDDC2; budding yeast YBR242W, YGK1; Arabidopsis AT1G72880, AT4G14930, AT1G26160, AT2G23820; E. coli umpH, umpG, yfdR, yfbR, ushA.
  Deoxyguanosine <=> dGMP. Reaction R01967: ATP + Deoxyguanosine <=> ADP + dGMP [EC 2.7.1.113, 2.7.1.145]. Catalysed by deoxycitidine/deoxyadenosine/deoxyguanosine kinase (DCK, K00893); deoxyguanosine kinase (DGUOK, K00904); deoxynucleoside kinase (dnk, K05961); deoxyguanosine kinase (dgk, K15518); deoxyguanosine kinase (dgk2, K25641). Genes: human DCK, DGUOK.
  dGMP <=> dGDP. Reaction R02090: ATP + dGMP <=> ADP + dGDP [EC 2.7.4.12, 2.7.4.8]. Catalysed by guanylate kinase (gmk, GUK1, K00942). Genes: human GUK1; budding yeast GUK1; Arabidopsis GK-1, AT3G06200, AGK2; E. coli gmk.
  dGMP => N6-Succino-2-amino-2'-deoxyadenylate. Reaction R12786: ATP + dGMP + L-Aspartate <=> ADP + Orthophosphate + N6-Succino-2-amino-2'-deoxyadenylate [EC 6.3.4.25]. Catalysed by 2-amino-2'-deoxyadenylo-succinate synthase (purZ, K24972).
  N6-Succino-2-amino-2'-deoxyadenylate => dZMP. Reaction R12851: N6-Succino-2-amino-2'-deoxyadenylate <=> dZMP + Fumarate [EC 4.3.2.2]. Catalysed by adenylosuccinate lyase (purB, ADSL, K01756). Genes: human ADSL; budding yeast ADE13; Arabidopsis AT1G36280, AT4G18440; E. coli purB.
  dZMP => dZDP. Reaction R12852: dZMP + ATP <=> dZDP + ADP [EC 2.7.4.8]. Catalysed by guanylate kinase (gmk, GUK1, K00942). Genes: human GUK1; budding yeast GUK1; Arabidopsis GK-1, AT3G06200, AGK2; E. coli gmk.
  dZDP => dZTP. Reaction R12853: dZDP + ATP <=> dZTP + ADP [EC 2.7.4.6]. Catalysed by nucleoside-diphosphate kinase (ndk, NME, K00940). Genes: human NME6, NME7, NME1, NME2, NME3, NME4, NME1-NME2, NME5; budding yeast YNK1; Arabidopsis NDPK1, NDPK3, AT4G23900, NDPK2; E. coli ndk.
  Deoxyguanosine <=> Guanine. Reaction R01969: Deoxyguanosine + Orthophosphate <=> Guanine + 2-Deoxy-D-ribose 1-phosphate [EC 2.4.2.1, 2.4.2.4]. Catalysed by purine-nucleoside phosphorylase (punA, PNP, K03783); purine-nucleoside phosphorylase (deoD, K03784). Genes: human PNP; budding yeast PNP1; E. coli xapA, deoD.
  dGTP => Deoxyguanosine. Reaction R01856: dGTP + H2O <=> Deoxyguanosine + Triphosphate [EC 3.1.5.1]. Catalysed by dGTPase (dgt, K01129). Genes: E. coli dgt.
  GTP => GDP. Reaction R00335: GTP + H2O <=> GDP + Orthophosphate [EC 3.6.1.5, 3.6.5.1, 3.6.5.2, 3.6.5.3, 3.6.5.4, 3.6.5.5, 3.6.5.6]. Catalysed by apyrase (ENTPD1_3_8, CD39, K01510); apyrase (APY, K14641); Golgi apyrase (YND1, K14642). Genes: human ENTPD8, ENTPD1, ENTPD3; budding yeast YND1; Arabidopsis AT1G14230, AT1G14240, AT1G14250, AT2G02970, APY1, APY2.
  GTP => GMP. Reaction R00426: GTP + H2O <=> GMP + Diphosphate [EC 3.6.1.9, 3.6.1.8, 3.6.1.-]. Catalysed by ectonucleotide pyrophosphatase/phosphodiesterase family member 1/3 (ENPP1_3, CD203, K01513); nucleoside triphosphate diphosphatase (mazG, K04765). Genes: human ENPP1, ENPP3; Arabidopsis AT4G29680; E. coli mazG.
  GTP => Guanosine 3'-diphosphate 5'-triphosphate. Reaction R00429: ATP + GTP <=> AMP + Guanosine 3'-diphosphate 5'-triphosphate [EC 2.7.6.5]. Catalysed by GTP pyrophosphokinase (relA, K00951); GTP diphosphokinase / guanosine-3',5'-bis(diphosphate) 3'-diphosphatase (spoT, K01139); GTP pyrophosphokinase (K07816). Genes: human HDDC3; Arabidopsis RSH3, RSH2, CRSH, RSH1; E. coli relA, spoT.
  Guanosine 3'-diphosphate 5'-triphosphate <=> Guanosine 3',5'-bis(diphosphate). Reaction R03409: Guanosine 3'-diphosphate 5'-triphosphate + H2O <=> Guanosine 3',5'-bis(diphosphate) + Orthophosphate [EC 3.6.1.11, 3.6.1.40]. Catalysed by exopolyphosphatase (PRUNE, PPX1, K01514); exopolyphosphatase / guanosine-5'-triphosphate,3'-diphosphate pyrophosphatase (ppx-gppA, K01524). Genes: human PRUNE1; budding yeast PPX1; E. coli ppx, gpp.
  Guanosine 3',5'-bis(diphosphate) <=> GDP. Reaction R00336: Guanosine 3',5'-bis(diphosphate) + H2O <=> GDP + Diphosphate [EC 3.1.7.2]. Catalysed by GTP diphosphokinase / guanosine-3',5'-bis(diphosphate) 3'-diphosphatase (spoT, K01139); guanosine-3',5'-bis(diphosphate) 3'-pyrophosphohydrolase (HDDC3, K21138). Genes: human HDDC3; E. coli spoT.
  GTP <=> GDP. Reaction R00430: GTP + Pyruvate <=> GDP + Phosphoenolpyruvate [EC 2.7.1.40]. Enzyme: pyruvate kinase.
  GTP => 3',5'-Cyclic GMP. Reaction R00434: GTP <=> 3',5'-Cyclic GMP + Diphosphate [EC 4.6.1.1, 4.6.1.2]. Catalysed by adenylate cyclase (K01768); guanylate cyclase, other (K01769); adenylate cyclase, class 1 (cyaA, K05851); adenylate cyclase, class 2 (cyaB, K05873); adenylate cyclase 1 (ADCY1, K08041); adenylate cyclase 2 (ADCY2, K08042); adenylate cyclase 3 (ADCY3, K08043); adenylate cyclase 4 (ADCY4, K08044); adenylate cyclase 5 (ADCY5, K08045); adenylate cyclase 6 (ADCY6, K08046); adenylate cyclase 7 (ADCY7, K08047); adenylate cyclase 8 (ADCY8, K08048); adenylate cyclase 9 (ADCY9, K08049); anthrax edema toxin adenylate cyclase (cyaA, K11029); adenylate cyclase 10 (ADCY10, K11265); guanylate cyclase soluble subunit alpha (GUCY1A, K12318); guanylate cyclase soluble subunit beta (GUCY1B, K12319); heat-stable enterotoxin receptor (GUCY2C, K12320); guanylate cyclase 2D/E (GUCY2D_E, K12321); guanylate cyclase 2F (GUCY2F, K12322); atrial natriuretic peptide receptor 1 (NPR1, ANPRA, K12323); atrial natriuretic peptide receptor 2 (NPR2, ANPRB, K12324); guanylate cyclase 2G (GUCY2G, K22600); phytosulfokine receptor 1 (PSKR1, K27625); leucine-rich repeat receptor-like protein kinase PEPR (PEPR, K28089); guanylate cyclase (GC1, K29022). Genes: human ADCY1, ADCY2, ADCY3, ADCY4, ADCY5, ADCY6, ADCY7, ADCY8, ADCY9, ADCY10, GUCY1A2, GUCY1A1, GUCY1B1, GUCY2C, GUCY2F, GUCY2D, NPR1, NPR2; budding yeast CYR1; Arabidopsis PSKR1, PEPR2, PEPR1, GC1; E. coli cyaA.
  3',5'-Cyclic GMP => GMP. Reaction R01234: 3',5'-Cyclic GMP + H2O <=> GMP [EC 3.1.4.17, 3.1.4.35]. Catalysed by 3',5'-cyclic-nucleotide phosphodiesterase (cpdP, K01120); rod cGMP-specific 3',5'-cyclic phosphodiesterase subunit alpha (PDE6A, K08718); cGMP-inhibited 3',5'-cyclic phosphodiesterase B (PDE3B, K13296); dual 3',5'-cyclic-AMP and -GMP phosphodiesterase 11 (PDE11, K13298); calcium/calmodulin-dependent 3',5'-cyclic nucleotide phosphodiesterase (PDE1, K13755); rod cGMP-specific 3',5'-cyclic phosphodiesterase subunit beta (PDE6B, K13756); cone cGMP-specific 3',5'-cyclic phosphodiesterase subunit alpha' (PDE6C, K13757); retinal rod rhodopsin-sensitive cGMP 3',5'-cyclic phosphodiesterase subunit delta (PDE6D, K13758); retinal rod rhodopsin-sensitive cGMP 3',5'-cyclic phosphodiesterase subunit gamma (PDE6G, K13759); retinal cone rhodopsin-sensitive cGMP 3',5'-cyclic phosphodiesterase subunit gamma (PDE6H, K13760); high affinity cGMP-specific 3',5'-cyclic phosphodiesterase 9 (PDE9, K13761); cGMP-specific 3',5'-cyclic phosphodiesterase (PDE5, K13762); cGMP-specific 3',5'-cyclic phosphodiesterase, invertebrate (PDE6N, K13763); cGMP-dependent 3',5'-cyclic phosphodiesterase (PDE2A, K18283); cAMP and cAMP-inhibited cGMP 3',5'-cyclic phosphodiesterase 10 (PDE10, K18438); cGMP-inhibited 3',5'-cyclic phosphodiesterase A (PDE3A, K19021); 3',5'-cyclic-nucleotide phosphodiesterase (K07097). Genes: human PDE10A, PDE7B, PDE2A, PDE4A, PDE4B, PDE4C, PDE4D, PDE7A, PDE8A, PDE8B, PDE6A, PDE3A, PDE3B, PDE11A, PDE1A, PDE1C, PDE1B, PDE6B, PDE6C, PDE6D, PDE6G, PDE6H, PDE9A, PDE5A; budding yeast PDE1, PDE2.
  GTP => P1,P4-Bis(5'-guanosyl) tetraphosphate. Reaction R01232: P1,P4-Bis(5'-guanosyl) tetraphosphate + H2O <=> GTP + GMP [EC 3.6.1.17]. Catalysed by bis(5'-nucleosidyl)-tetraphosphatase (NUDT2, K01518); bis(5'-nucleosidyl)-tetraphosphatase (NUDT25, NUDX25, K26955). Genes: human NUDT2; Arabidopsis NUDX25.
  GTP => dGTP. Reaction R02020: dGTP + Thioredoxin disulfide + H2O <=> GTP + Thioredoxin [EC 1.17.4.2]. Catalysed by ribonucleotide reductase, class II (nrdJ, K00524); ribonucleoside-triphosphate reductase (thioredoxin) (rtpR, K00527).
  GTP => dGTP. Reaction R11633: GTP + Formate <=> dGTP + CO2 + H2O [EC 1.1.98.6]. Catalysed by ribonucleoside-triphosphate reductase (formate) (nrdD, K21636). Genes: E. coli nrdD.
  D-Ribose 5-phosphate => 5-Phosphoribosylamine. Reaction R01053: ATP + D-Ribose 5-phosphate + Ammonia <=> ADP + Orthophosphate + 5-Phosphoribosylamine [EC 6.3.4.7]. Enzyme: ribose-5-phosphate---ammonia ligase.
  Adenosine tetraphosphate => ATP. Reaction R00128: Adenosine tetraphosphate + H2O <=> ATP + Orthophosphate [EC 3.6.1.14]. Enzyme: adenosine-tetraphosphatase.
  P1,P3-Bis(5'-adenosyl) triphosphate => ADP. Reaction R00187: P1,P3-Bis(5'-adenosyl) triphosphate + H2O <=> ADP + AMP [EC 3.6.1.29]. Catalysed by bis(5'-adenosyl)-triphosphatase (FHIT, K01522); ectonucleotide pyrophosphatase/phosphodiesterase family member 4 (ENPP4, K18424). Genes: human FHIT, ENPP4; budding yeast HNT2; Arabidopsis FHIT.
  Acetyl adenylate => AMP. Reaction R00322: Acetyl adenylate + H2O <=> AMP + Acetate [EC 3.6.1.20]. Enzyme: 5'-acylphosphoadenosine hydrolase.
  Inosine 5'-tetraphosphate => ITP. Reaction R00723: Inosine 5'-tetraphosphate + H2O <=> ITP + Orthophosphate [EC 3.6.1.14]. Enzyme: adenosine-tetraphosphatase.
  ITP => IDP. Reaction R00719: ITP + H2O <=> IDP + Orthophosphate [EC 3.6.1.5, 3.6.1.73]. Catalysed by apyrase (ENTPD1_3_8, CD39, K01510); inosine/xanthosine triphosphatase (yjjX, K01529); apyrase (APY, K14641); Golgi apyrase (YND1, K14642). Genes: human ENTPD8, ENTPD1, ENTPD3; budding yeast YND1; Arabidopsis AT1G14230, AT1G14240, AT1G14250, AT2G02970, APY1, APY2; E. coli yjjX.
  IDP <=> ITP. Reaction R00722: ATP + IDP <=> ADP + ITP [EC 2.7.4.6]. Catalysed by nucleoside-diphosphate kinase (ndk, NME, K00940); adenylate/nucleoside-diphosphate kinase (AK9, K18533). Genes: human NME6, NME7, NME1, NME2, NME3, NME4, NME1-NME2, NME5, AK9; budding yeast YNK1; Arabidopsis NDPK1, NDPK3, AT4G23900, NDPK2; E. coli ndk.
  ITP => IMP. Reaction R00720: ITP + H2O <=> IMP + Diphosphate [EC 3.6.1.66, 3.6.1.8, 3.6.1.-]. Catalysed by XTP/dITP diphosphohydrolase (rdgB, ITPA, K01519); nucleoside triphosphate diphosphatase (mazG, K04765). Genes: human ITPA; budding yeast HAM1; Arabidopsis AT4G13720; E. coli rdgB, mazG.
  IDP => IMP. Reaction R00961: IDP + H2O <=> IMP + Orthophosphate [EC 3.6.1.5, 3.6.1.6, 3.6.1.64]. Catalysed by apyrase (ENTPD1_3_8, CD39, K01510); ectonucleoside triphosphate diphosphohydrolase 5/6 (ENTPD5_6, K01511); soluble calcium-activated nucleotidase 1 (CANT1, K12304); ectonucleoside triphosphate diphosphohydrolase 4 (ENTPD4, LALP70, K12305); apyrase (APY, K14641); Golgi apyrase (YND1, K14642); U8 snoRNA-decapping enzyme (NUDT16, K16855). Genes: human ENTPD8, ENTPD1, ENTPD3, ENTPD6, ENTPD5, CANT1, ENTPD4, NUDT16; budding yeast YND1; Arabidopsis AT1G14230, AT1G14240, AT1G14250, AT2G02970, APY1, APY2.
  ADP-ribose => D-Ribose 5-phosphate. Reaction R01054: ADP-ribose + H2O <=> AMP + D-Ribose 5-phosphate [EC 3.6.1.13, 3.6.1.21, 3.6.1.53, 3.6.1.-]. Catalysed by ADP-ribose diphosphatase (nudF, K01515); manganese-dependent ADP-ribose/CDP-alcohol diphosphatase (ADPRM, K01517); ADP compounds hydrolase (nudE, K08312); ADP-ribose diphosphatase / 8-oxo-dGDP phosphatase / ADP-D-ribose pyrophosphorylase (NUDT5, K13987); ADP-ribose diphosphatase (NUDT9, K13988); ADP-ribose/FAD diphosphatase (NUDT23, K18453); ADP-ribose/NAD+ diphosphatase (NUDT2_6_7_10, K26956). Genes: human ADPRM, NUDT5, NUDT9; budding yeast YSA1; Arabidopsis AT4G24730, NUDX23, NUDT6, NUDT7, NUDT10, NUDT2; E. coli nudF, nudE.
  5'-Benzoylphosphoadenosine => AMP. Reaction R01423: 5'-Benzoylphosphoadenosine + H2O <=> AMP + Benzoate [EC 3.6.1.20]. Enzyme: 5'-acylphosphoadenosine hydrolase.
  5'-Butyrylphosphoinosine => IMP. Reaction R01690: 5'-Butyrylphosphoinosine + H2O <=> IMP + Butanoic acid [EC 3.6.1.20]. Enzyme: 5'-acylphosphoadenosine hydrolase.
  ADP-ribose => alpha-D-Ribose 1-phosphate. Reaction R01885: ADP-ribose + H2O <=> alpha-D-Ribose 1-phosphate + AMP [EC 3.6.1.21]. Catalysed by ADP-sugar diphosphatase (NUDX14, K18447). Genes: Arabidopsis NUDX14.
  Reaction R01057: alpha-D-Ribose 1-phosphate <=> D-Ribose 5-phosphate [EC 5.4.2.2, 5.4.2.7]. Catalysed by phosphoglucomutase (pgm, K01835); phosphopentomutase (deoB, K01839); phosphomannomutase / phosphoglucomutase (pmm-pgm, K15778); phosphoglucomutase / phosphopentomutase (PGM2, K15779); phosphopentomutase (ppm, K22199). Genes: human PGM1, PGM2; budding yeast PGM1, PGM2, PRM15; Arabidopsis PGM3, PGM2, PGM; E. coli pgm, yhfW, deoB.
  Urate-3-ribonucleoside <=> Urate. Reaction R02646: Urate-3-ribonucleoside + Orthophosphate <=> Urate + alpha-D-Ribose 1-phosphate [EC 2.4.2.16]. Enzyme: urate-ribonucleoside phosphorylase.
  P1,P4-Bis(5'-xanthosyl) tetraphosphate => XTP. Reaction R02805: P1,P4-Bis(5'-xanthosyl) tetraphosphate + H2O <=> XTP + Xanthosine 5'-phosphate [EC 3.6.1.17]. Catalysed by bis(5'-nucleosidyl)-tetraphosphatase (NUDT2, K01518); bis(5'-nucleosidyl)-tetraphosphatase (NUDT25, NUDX25, K26955). Genes: human NUDT2; Arabidopsis NUDX25.
  XTP => Xanthosine 5'-phosphate. Reaction R02720: XTP + H2O <=> Xanthosine 5'-phosphate + Diphosphate [EC 3.6.1.66, 3.6.1.-]. Catalysed by XTP/dITP diphosphohydrolase (rdgB, ITPA, K01519). Genes: human ITPA; budding yeast HAM1; Arabidopsis AT4G13720; E. coli rdgB.
  dIDP <=> dITP. Reaction R03530: ATP + dIDP <=> ADP + dITP [EC 2.7.4.6]. Catalysed by nucleoside-diphosphate kinase (ndk, NME, K00940); adenylate/nucleoside-diphosphate kinase (AK9, K18533). Genes: human NME6, NME7, NME1, NME2, NME3, NME4, NME1-NME2, NME5, AK9; budding yeast YNK1; Arabidopsis NDPK1, NDPK3, AT4G23900, NDPK2; E. coli ndk.
  dITP => 2'-Deoxyinosine 5'-phosphate. Reaction R03531: dITP + H2O <=> 2'-Deoxyinosine 5'-phosphate + Diphosphate [EC 3.6.1.66]. Catalysed by XTP/dITP diphosphohydrolase (rdgB, ITPA, K01519). Genes: human ITPA; budding yeast HAM1; Arabidopsis AT4G13720; E. coli rdgB.
  2',3'-Cyclic AMP => 3'-AMP. Reaction R03537: 2',3'-Cyclic AMP + H2O <=> 3'-AMP [EC 3.1.4.16]. Catalysed by 2',3'-cyclic-nucleotide 2'-phosphodiesterase / 3'-nucleotidase (cpdB, K01119); 2',3'-cyclic-nucleotide 2'-phosphodiesterase / 3'-nucleotidase / 5'-nucleotidase (yfkN, K08693); 2',3'-cyclic-nucleotide 2'-phosphodiesterase (ymdB, K09769); 2',3'-cyclic-nucleotide 2'-phosphodiesterase / phosphoenolpyruvate phosphatase (K24670). Genes: E. coli cpdB.
  3'-AMP => Adenosine. Reaction R01562: 3'-AMP + H2O <=> Adenosine + Orthophosphate [EC 3.1.3.6]. Catalysed by 2',3'-cyclic-nucleotide 2'-phosphodiesterase / 3'-nucleotidase (cpdB, K01119); 5'/3'-nucleotidase (surE, K03787); 2',3'-cyclic-nucleotide 2'-phosphodiesterase / 3'-nucleotidase / 5'-nucleotidase (yfkN, K08693). Genes: Arabidopsis AT1G72880, AT4G14930; E. coli cpdB, umpG.
  2',3'-Cyclic GMP => Guanosine 3'-phosphate. Reaction R05135: 2',3'-Cyclic GMP + H2O <=> Guanosine 3'-phosphate [EC 3.1.4.16]. Catalysed by 2',3'-cyclic-nucleotide 2'-phosphodiesterase / 3'-nucleotidase (cpdB, K01119); 2',3'-cyclic-nucleotide 2'-phosphodiesterase / 3'-nucleotidase / 5'-nucleotidase (yfkN, K08693); 2',3'-cyclic-nucleotide 2'-phosphodiesterase (ymdB, K09769); 2',3'-cyclic-nucleotide 2'-phosphodiesterase / phosphoenolpyruvate phosphatase (K24670). Genes: E. coli cpdB.
  Guanosine 3'-phosphate => Guanosine. Reaction R02148: Guanosine 3'-phosphate + H2O <=> Guanosine + Orthophosphate [EC 3.1.3.6]. Catalysed by 2',3'-cyclic-nucleotide 2'-phosphodiesterase / 3'-nucleotidase (cpdB, K01119); 5'/3'-nucleotidase (surE, K03787); 2',3'-cyclic-nucleotide 2'-phosphodiesterase / 3'-nucleotidase / 5'-nucleotidase (yfkN, K08693). Genes: Arabidopsis AT1G72880, AT4G14930; E. coli cpdB, umpG.
  dIDP => 2'-Deoxyinosine 5'-phosphate. Reaction R10235: dIDP + H2O <=> 2'-Deoxyinosine 5'-phosphate + Orthophosphate [EC 3.6.1.64]. Catalysed by U8 snoRNA-decapping enzyme (NUDT16, K16855). Genes: human NUDT16.
  3'-Phosphoadenylyl sulfate => Sulfate. Reaction R00507: 3'-Phosphoadenylyl sulfate + H2O <=> Sulfate + Adenosine 3',5'-bisphosphate [EC 3.6.2.2]. Enzyme: phosphoadenylylsulfatase.
  Sulfate => Adenylyl sulfate. Reaction R00529: ATP + Sulfate <=> Diphosphate + Adenylyl sulfate [EC 2.7.7.4]. Catalysed by bifunctional enzyme CysN/CysC (cysNC, K00955); sulfate adenylyltransferase subunit 1 (cysN, K00956); sulfate adenylyltransferase subunit 2 (cysD, K00957); sulfate adenylyltransferase (sat, met3, K00958); 3'-phosphoadenosine 5'-phosphosulfate synthase (PAPSS, K13811). Genes: human PAPSS2, PAPSS1; budding yeast MET3; Arabidopsis APS2, APS1, APS3, APS4; E. coli cysN, cysD.
  Adenylyl sulfate => 3'-Phosphoadenylyl sulfate. Reaction R00509: ATP + Adenylyl sulfate <=> ADP + 3'-Phosphoadenylyl sulfate [EC 2.7.1.25]. Catalysed by adenylylsulfate kinase (cysC, K00860); bifunctional enzyme CysN/CysC (cysNC, K00955); 3'-phosphoadenosine 5'-phosphosulfate synthase (PAPSS, K13811). Genes: human PAPSS2, PAPSS1; budding yeast MET14; Arabidopsis APK, APK3, AKN2, APK4, APS2, APS1, APS3, APS4; E. coli cysC.
  Adenylyl sulfate => P1,P4-Bis(5'-adenosyl)tetraphosphate. Reaction R01618: Adenylyl sulfate + ATP <=> Sulfate + P1,P4-Bis(5'-adenosyl)tetraphosphate [EC 2.7.7.53]. Catalysed by sulfate adenylyltransferase (ADP) / ATP adenylyltransferase (APA1_2, K00988); ATP adenylyltransferase (K19710). Genes: budding yeast APA1, APA2.

[Other compounds on the map]
  DNA (C00039)
  RNA (C00046)
  Adenosine 3',5'-bisphosphate (C00054)

Name of this pathway: Purine metabolism
KEGG reference pathway map00230

[Modules]
  De novo purine biosynthesis, PRPP + glutamine => IMP (M00048)
  Adenine ribonucleotide biosynthesis, IMP => ADP,ATP (M00049)
  Guanine ribonucleotide biosynthesis, IMP => GDP,GTP (M00050)
  Deoxyribonucleotide biosynthesis, ADP/GDP/CDP/UDP => dATP/dGTP/dCTP/dUTP (M00053)
  PRPP biosynthesis, ribose-5P => PRPP (M00005)
  Purine degradation, xanthine => urea (M00546)
  Guanine ribonucleotide degradation, GMP => Urate (M00959)
  Pentose bisphosphate pathway (nucleoside degradation), archaea, nucleoside/NMP => 3-PGA/glycerone phosphate (M00968)
  Adenine ribonucleotide degradation, AMP => Urate (M00958)

[Network elements (human)]
  Hypoxanthine oxidation (N00888)
  Purine salvage pathway, adenine to AMP (N01418)
  APRT deficiency in adenine metabolism (N01420)
  Purine salvage pathway, hypoxanthine/guanine to IMP/GMP (N01421)
  HPRT1 deficiency in hypoxanthine metabolism (N01423)
  HPRT1 deficiency in guanine metabolism (N01424)
  Adenosine phosphorylation (N01627)

[Related pathways]
  Pentose phosphate pathway (map00030)
  Arginine biosynthesis (map00220)
  Alanine, aspartate and glutamate metabolism (map00250)
  Glycine, serine and threonine metabolism (map00260)
  Histidine metabolism (map00340)
  Glyoxylate and dicarboxylate metabolism (map00630)
  Thiamine metabolism (map00730)
  Riboflavin metabolism (map00740)
  Folate biosynthesis (map00790)

[Cross-references]
  GO: 0006163 0042278

[References]
  Cusa E et al. Genetic analysis of a chromosomal region containing genes required for assimilation of allantoin nitrogen and linked glyoxylate metabolism in Escherichia coli. J Bacteriol 181:7479-84 (1999) doi:10.1128/JB.181.24.7479-7484.1999
  Xi H et al. Purine catabolism in Escherichia coli and function of xanthine dehydrogenase in purine salvage. J Bacteriol 182:5332-41 (2000) doi:10.1128/JB.182.19.5332-5341.2000
  PubMed ids linked to this entry: 10601204, 10986234
